MNXR150844: fumitremorgin C synthase

Reaction: fumitremorgin C (MNXM1100354) + an oxidized flavin (MNXM729100) + 2 H2O (WATER) = tryprostatin A (MNXM1100356) + a reduced flavin (MNXM728238) + O2 (MNXM735438)
Not balanced or not checked.
Compounds:
- fumitremorgin C (MNXM1100354; chebi:72763), C22H25N3O3, charge 0, SMILES COC1=CC=C2C(=C1)NC1=C2C[C@H]2C(=O)N3CCC[C@H]3C(=O)N2[C@H]1C=C(C)C
- an oxidized flavin (MNXM729100; chebi:60531), C12H8N4O2*, charge -1, SMILES [*]N1C2=CC(C)=C(C)C=C2N=C2C(=O)[N-]C(=O)N=C21
- H2O (WATER; mnx:WATER), H2O, charge 0, SMILES [H]O[H]
- tryprostatin A (MNXM1100356; chebi:72761), C22H27N3O3, charge 0, SMILES COC1=CC2=C(C=C1)C(C[C@@H]1NC(=O)[C@@H]3CCCN3C1=O)=C(CC=C(C)C)N2
- a reduced flavin (MNXM728238; chebi:62787), C12H11N4O2*, charge 0, SMILES [*]N1C2=CC(C)=C(C)C=C2NC2=C1NC(=O)NC2=O
- O2 (MNXM735438; chebi:15379), O2, charge 0, SMILES O=O
EC numbers: 1.14.19.71 (fumitremorgin C synthase)

The same reaction in each source database:
- MetaCyc RXN-14415: tryprostatin A + a reduced [NADPH-hemoprotein reductase] + dioxygen => fumitremorgin C + an oxidized [NADPH-hemoprotein reductase] + 2 H2O
